mucin degradation locus of Akkermansia muciniphila ATCC BAA-835 (PUL0710)
============================================================

Experimentally studied polysaccharide utilization locus (dbCAN-PUL).
Substrate: mucin
Direction: degradation
Organism: Akkermansia muciniphila ATCC BAA-835
Genome: NC_010655.1, 641820-650608
Loci: AMUC_RS02970-AMUC_RS11800 (Amuc_0543-Amuc_0550)
Evidence: RNA-seq, growth assay, liquid chromatography and mass spectrometry, gene mutant, mice colonization with mutant
PMID: 37337046

Genes in order:

AMUC_RS02970, 1-1044 (-): signal transduction protein, TPR_2
AMUC_RS02975, 1071-4304 (-): signal transduction protein, TPR_1,TPR_2,TPR_1,TPR_2
AMUC_RS12495, 4654-5274 (-): hypothetical protein
AMUC_RS02985, 5453-5911 (-): ExbD/TolR family protein
AMUC_RS02990, 5923-6429 (-): ExbD/TolR family protein
AMUC_RS02995, 6508-7299 (-): MotA/TolQ/ExbB proton channel family protein
AMUC_RS03000, 7392-8030 (-): signal transduction protein, HhH-GPD
AMUC_RS11800, 8118-8789 (-): 3D domain-containing protein